Relations of Homo sapiens homogentisate in Recon X, through Pathway Commons
Pathway Commons derived these pairs by rule from the database's reactions. Any PMIDs belong to those reactions, and may not test the pair.

homogentisate is produced from 3-(4-hydroxyphenyl)pyruvate [PMID 5487549, 9728330, 10942115, 16602095, 16706549, 32750420 and 2 more].
homogentisate is used to produce 4-maleylacetoacetate [PMID 8782815, 10876237, 15479158, 32158253].